Key Metabolic Functions of Beta-Arrestins: Studies with Novel Mouse Models
Key Metabolic Functions of β-Arrestins: Studies with Novel Mouse Models. Sai P. Pydi, et al. Trends Endocrinol Metab. ;32(2):118-129. PMC7855863, F3

Non-canonical functions of β-arrestins in mouse adipocytes, pancreatic β-cells, and AgRP neurons. A) Adipocytes. In brown adipocytes from wild type mice, βarr1 binding to the PPARγ/RXRα complex is predicted to prevent activation of the myostatin (Mstn) promoter [] In the absence of βarr1, the PPARγ/RXRα complex can activate the Mstn promoter, leading to increased plasma Mstn levels which cause peripheral insulin resistance []. B) β-Cells. The left side of the cartoon shows that βarr2 is required for the proper function of CAMKII in β-cells. βarr2 is predicted to form a complex with CAMKII that stimulates CAMKII activity in β-cells []. Activated CAMKII stimulates insulin secretion via phosphorylation of various signaling proteins involved in insulin exocytosis and has been shown to facilitate glucose-dependent calcium influx by acting on VDCCs []. Impaired CAMKII activity can fully account for the metabolic impairments observed with beta-βarr2-KO mice []. The right side of the cartoon shows that β-cell βarr1 is required for the proper function of most sulphonylurea drugs (SUs). By binding to the SUR1 subunit of the β-cell ATP-gated K+ channel, SU drugs cause channel closure, triggering membrane depolarization, Ca2+ influx through VDCCs, and eventually insulin secretion. Most SUs also stimulate the formation of a βarr1/Epac2a complex, which promotes Rap1-mediated insulin secretion []. C) AgRP neurons. In AgRP neurons from wild type mice, insulin induces hyperpolarization and reduced firing frequency by activating a pathway that leads to the opening of KATP channels. In the absence of βarr1, insulin-mediated inhibition of AgRP neurons is abolished, most likely due to reduced stability of IRS1 (IRS1 is stabilized by βarr1 in wild type neurons) []. AC, adenylyl cyclase; DAG, diacylglycerol; ER, endoplasmic reticulum; IP3, inositol trisphosphate; IR, insulin receptor; IRS1, insulin receptor substrate 1; PIP2, phosphatidylinositol 4,5-bisphosphate; PIP3, phosphatidylinositol 3,4,5-trisphosphate; PI3K, phosphoinositide 3-kinase; PKA, protein kinase A; PKC, protein kinase C; PPARγ, peroxisome proliferator-activated receptor γ; RXRα, retinoid X receptor α, VDCC, voltage-dependent calcium channel.

Automatic matches of the figure's words to Homo sapiens gene names (unchecked): RXRA, IRS1, AGRP
